A lipid-related gene of Macaca mulatta (LIPID MAPS Proteome Database).

Cofactor: Note=Heme group. {ECO:0000256 PIRNR:PIRNR000047, ECO:0000256 PIRSR:PIRSR000047-1};
Similarity: Belongs to the cytochrome P450 family.
Subcellular Location: Endoplasmic reticulum membrane
KEGG pathways: Primary bile acid biosynthesis
GO function: heme binding (IEA); iron ion binding (IEA); oxysterol 7-alpha-hydroxylase activity (IEA); steroid 7-alpha-hydroxylase activity (IEA)
GO process: bile acid biosynthetic process (IEA); cholesterol catabolic process (IEA)
GO component: endoplasmic reticulum membrane (IEA)
Domains: Cytochrome P450; Cytochrome P450, E-class, group IV; Cytochrome P450, cholesterol 7-alpha-monooxygenase-type

The entry described above is CYP39A1, cytochrome P450, family 39, subfamily A, polypeptide 1 (Macaca mulatta).